MNXR110578: catechol:oxygen 1,2-oxidoreductase

Reaction: H(+) (MNXM1) + (2Z,4E)-2,3,5-trichloromuconate (MNXM5433) = 3,4,6-trichlorocatechol (MNXM4980) + O2 (MNXM735438)
Mass and charge balanced.
EC numbers: 1.13.11.-; 1.13.11.1 (catechol 1,2-dioxygenase); 1.13.11.M6

The same reaction in each source database:
- KEGG R06833 (catechol:oxygen 1,2-oxidoreductase): 3,4,6-Trichlorocatechol + Oxygen <=> 2,3,5-Trichloro-cis,cis-muconate
- MetaCyc RXN-9888: 3,4,6-trichlorocatechol + dioxygen => 2,3,5-trichloro-cis,cis-muconate + H+
- Rhea 51880: 3,4,6-trichlorocatechol + O2 = (2Z,4E)-2,3,5-trichloromuconate + H(+)
- ModelSEED rxn04648 (catechol:oxygen 1,2-oxidoreductase; R06833): O2 + 3,4,6-Trichlorocatechol = H+ + 2,3,5-Trichloro-cis,cis-muconate
